Reaction: H(+) [side 1] + ADP [side 1] + 6'-beta-carboxy-simvastatin-acid form [side 2] + phosphate [side 1] = ATP [side 1] + 6'-beta-carboxy-simvastatin-acid form [side 1] + H2O [side 1]
Mass and charge balanced. Transport between compartments.
Compounds:
- H(+) (MNXM1; mnx:PROTON), H, charge 1, SMILES [H+]
- ADP (MNXM40333; chebi:456216), C10H12N5O10P2, charge -3, SMILES NC1=NC=NC2=C1N=CN2[C@@H]1O[C@H](COP(=O)([O-])OP(=O)([O-])[O-])[C@@H](O)[C@H]1O
- 6'-beta-carboxy-simvastatin-acid form (MNXM744461; biggM:6csmvacid), C25H38O8, charge 0, SMILES CCC(C)(C)C(=O)OC1CC(C(=O)O)C=C2C=CC(C)C(CCC(O)CC(O)CC(=O)O)C21
- phosphate (MNXM9; chebi:43474), HO4P, charge -2, SMILES [H]OP(=O)([O-])[O-]
- ATP (MNXM3; chebi:30616), C10H12N5O13P3, charge -4, SMILES NC1=NC=NC2=C1N=CN2[C@@H]1O[C@H](COP(=O)([O-])OP(=O)([O-])OP(=O)([O-])[O-])[C@@H](O)[C@H]1O
- H2O (WATER; mnx:WATER), H2O, charge 0, SMILES [H]O[H]

The same reaction in each source database:
- BiGG: ADP C10H12N5O10P2 [cytosol] + H+ [cytosol] + Phosphate [cytosol] + 6'-beta-carboxy-simvastatin-acid form [extracellular] = ATP C10H12N5O13P3 [cytosol] + H2O H2O [cytosol] + 6'-beta-carboxy-simvastatin-acid form [cytosol]
- VMH: Water [cytosol] + ATP [cytosol] + 6-beta-carboxy-simvastatin-acid form [cytosol] => h [cytosol] + ADP [cytosol] + hydrogenphosphate [cytosol] + 6-beta-carboxy-simvastatin-acid form [extracellular]

Names: Efflux of 6-beta-carboxy-simvastatin-acid form into bile

Source identifiers: BiGG 6CSMVACIDteb, VMH 6CSMVACIDteb
MetaNetX MNXR154080
